1,2-Didecanoylglycerol (cpd02044) in ModelSEED biochemistry

formula C23H44O5, charge 0, mass 400.0; SMILES CCCCCCCCCC(=O)OC[C@H](CO)OC(=O)CCCCCCCCC; InChIKey GNSDEDOVXZDMKM-NRFANRHFSA-N

Synonyms: (2S)-3-hydroxypropane-1,2-diyl didecanoate; 1,2-Didecanoyl-sn-glycerol; 1,2-di-O-decanoylglycerol; 1,2-didecanoyl-sn-glycerol; sn-1,2-didecanoylglycerol

KEGG C03199; MetaCyc 12-DIDECANOYLGLYCEROL; ChEBI 18155

Formed in:
- H2O + 1,2-Didecanoyl-sn-phosphatidylinositol <=> 1,2-Didecanoylglycerol + Soluble variant-surface-glycoprotein (rxn06697, EC 4.6.1.14)
Consumed in:
- ATP + 1,2-Didecanoylglycerol <=> ADP + H+ + 1,2-didecanoyl-sn-glycero-3-phosphate (rxn51730)
- CDPcholine + 1,2-Didecanoylglycerol <=> CMP + H+ + 1,2-didecanoyl-sn-glycero-3-phosphocholine (rxn53663)